ret signaling regulating axon outgrowth via ret, mapk8ip3, myo10l1 (D. rerio)
Organism: Danio rerio
Type: Gene Ontology causal activity model
Gene products: mapk8ip3, myo10l1, ret

Activities in causal order:
1. cargo adaptor activity, enabled by mapk8ip3 [mutant phenotype: PMID 31476133]
   input: ret [PMID 31476133]
   is causally upstream of or within step 5 (retrograde axonal protein transport) [mutant phenotype: PMID 31476133]
   is causally upstream of, positive effect (+) step 2 (ret activity) [mutant phenotype: PMID 31476133]
2. activity of ret [mutant phenotype: PMID 31476133]
   is causally upstream of, positive effect (+) step 3 (myo10l1 activity) [mutant phenotype: PMID 31476133]
3. activity of myo10l1 [mutant phenotype: PMID 31476133]
   occurs in: axonal growth cone [PMID 31476133]
   is causally upstream of or within step 4 (axon extension) [mutant phenotype: PMID 31476133]
4. axon extension
   occurs in: posterior lateral line ganglion [PMID 31476133]
5. retrograde axonal protein transport
   input: ret [PMID 31476133]